susd4 (ZFIN:ZDB-GENE-110511-1)
Organism: Danio rerio
Type: Gene Ontology causal activity model

Annotated activities:
- susd4 acts causally upstream of or within chordate embryonic development [mutant phenotype: PMID 20348246]